# PLEKHA7
Organism: Homo sapiens
Identifier: Q6IQ23
Protein name: Pleckstrin homology domain-containing family A member 7

Regulation collected from pathway and interaction resources:
- AR (Androgen receptor) regulates transcription of PLEKHA7 [HTRIdb; PMID 20610535]
- E2F4 (Transcription factor E2F4) regulates transcription of PLEKHA7 [HTRIdb; PMID 17531812]
- Binding partners, no direction known: CDH1 [HINT, IntAct; PMID 19041755, 28877994, 34591612]; CTNND1 [HINT, IntAct; PMID 19041755, 28877994]; YWHAE [HINT, IntAct; PMID 28877994, 35271311, 36931259]

Intercellular roles and location: intracellular